Adenosylcobalamin biosynthesis in Nitrosococcus oceani (strain ATCC 19707 / BCRC 17464 / JCM 30415 / NCIMB 11848 / C-107)

Class: Cofactor biosynthesis

Sub-pathway: precorrin-2 from uroporphyrinogen III
Step 1 of 1: Siroheme synthase, gene cysG (Noc_0863), UniProt Q3JCS0, EC 2.1.1.107, 1.3.1.76, 4.99.1.4
  uroporphyrinogen III + 2 S-adenosyl-L-methionine = precorrin-2 + 2 S-adenosyl-L-homocysteine + H(+) [RHEA:32459]
  precorrin-2 + NAD(+) = sirohydrochlorin + NADH + 2 H(+) [RHEA:15613]
  siroheme + 2 H(+) = sirohydrochlorin + Fe(2+) [RHEA:24360]
  Function: Multifunctional enzyme that catalyzes the SAM-dependent methylations of uroporphyrinogen III at position C-2 and C-7 to form precorrin-2 via precorrin-1. Then it catalyzes the NAD-dependent ring dehydrogenation of precorrin-2 to yield sirohydrochlorin. Finally, it catalyzes the ferrochelation of sirohydrochlorin to yield siroheme.
  Evidence for the pathway: by sequence model

Sub-pathway: sirohydrochlorin from precorrin-2
Step 1 of 1: Siroheme synthase, gene cysG (Noc_0863), UniProt Q3JCS0, EC 2.1.1.107, 1.3.1.76, 4.99.1.4
  uroporphyrinogen III + 2 S-adenosyl-L-methionine = precorrin-2 + 2 S-adenosyl-L-homocysteine + H(+) [RHEA:32459]
  precorrin-2 + NAD(+) = sirohydrochlorin + NADH + 2 H(+) [RHEA:15613]
  siroheme + 2 H(+) = sirohydrochlorin + Fe(2+) [RHEA:24360]
  Function: Multifunctional enzyme that catalyzes the SAM-dependent methylations of uroporphyrinogen III at position C-2 and C-7 to form precorrin-2 via precorrin-1. Then it catalyzes the NAD-dependent ring dehydrogenation of precorrin-2 to yield sirohydrochlorin. Finally, it catalyzes the ferrochelation of sirohydrochlorin to yield siroheme.
  Evidence for the pathway: by sequence model
